Candidate Homo sapiens genes, from OCR of the figure and alias matching: MPO, FZD1, SON

Caption: A schematic representation of glia-mediated detrimental and beneficial inflammatory pathways in PD. Injury to nigrostriatal DAergic neurons, as a result of specific chemical insults (e.g. MPTP), and/or a combination of genetic and environmental factors, leads to astrocyte and microglia activation. MPTP is metabolized by astrocytes to MPP+, which is concentrated in DAergic neurons. Microglia-derived cytotoxic mediators further exacerbate inflammation and oxidative stress. Astrocytes and microglia can protect neurons by scavenging radicals and glutamate, by harboring receptors for endogenous anti-inflammatory molecules, by providing energy support, trophic factors, and ‘protective’ cytokines, and by stimulating repair/neurogenesis by expressing neurogenic factors, including Wnt1. Under conditions of chronic inflammatory stress, activated astrocytes and microglia may become dysfunctional and over-express a variety of cytoyoxic mediators, eventually resulting in DAergic neuron demise via a synergistic action of reactive oxygen species (ROS) and reactive nitrogen species (RNS), with generation of the potent cytotoxic peroxynitrite (ONOO−). GF, Growth factor; MPO, myeloperoxidase-producing reactive species; NOX, nitric oxide-producing reactive species. Modified from .
Paper: Uncovering novel actors in astrocyte–neuron crosstalk in Parkinson’s disease: the Wnt/β-catenin signaling cascade as the common final pathway for neuroprotection and self-repair. Bianca Marchetti, et al. Eur J Neurosci. ;37(10):1550-1563. PMC3660182, Fig. 1
Pathway figure: Glia-mediated detrimental and beneficial inflammatory pathways in PD
